# LIM domain kinase 2
Class: enzyme
Family: LIMK subfamily
Genes: human LIMK2; mouse Limk2; rat Limk2

Ligands:
1. LIMKi3 (inhibitor, inhibition; pIC50 8.1; human; PMID 29574791, 19001433, 20876278, 22496574)
2. ZAK inhibitor 6p (inhibitor, inhibition; pKd 7.2; human; PMID 31244114)
3. compound 14 [PMID: 19831390] (inhibitor, inhibition, family selective; pIC50 9.1; human; PMID 19831390)
4. compound 22m [PMID: 19831390] (inhibitor, inhibition; pIC50 9.1; human; PMID 19831390)
5. compound 30 [PMID: 22902653] (inhibitor, inhibition; pIC50 7.8; human; PMID 22902653)
6. compound 31 [PMID: 22902653] (inhibitor, inhibition; pIC50 7.4; human; PMID 22902653)
7. compound 35 [PMID: 22902653] (inhibitor, inhibition; pIC50 8.1; human; PMID 22902653)